Protein: ZAP70 (zeta chain of T cell receptor associated protein kinase 70)
Species: Homo sapiens
Database: PhosphoSitePlus regulatory sites
Protein type: EC 2.7.10.2; KINASE; Kinase, protein; Protein kinase, TK; Protein kinase, tyrosine (non-receptor)
UniProt: P43403

Modified sites with a known effect (12):
- Y126 phosphorylation: RDAMVRDyVRQTWKL | function: activity, induced; molecular association, regulation; intracellular localization; enzymatic activity, induced | protein binding: PKCT (induced); CD3G (disrupted) | PMID 27869819; 30992398
- Y292 phosphorylation: DTLNSDGyTPEPARI | function: protein degradation; molecular association, regulation; intracellular localization; enzymatic activity, inhibited; phosphorylation | process: cell adhesion, altered; transcription, altered; cell growth, altered | protein binding: CBL (induced) | note: leads to decreased LAT, Cbl, CD3-Zeta, and PLC-gamma-1 phosphorylation; inhibits Ca(2+) mobilization; inhibits PI3K activation and adhesion | PMID 10779765; 11514605; 11976341; 15100278; 17579062; 8756661
- T293 phosphorylation: TLNSDGYtPEPARIT | function: molecular association, regulation; activity, inhibited | protein binding: CD3Z (induced) | note: negatively regulates signals and functional responses downstream of the TCR | PMID 29440413
- Y315 phosphorylation: MPMDTSVyESPYSDP | function: activity, induced; molecular association, regulation; protein conformation; enzymatic activity, induced; phosphorylation | process: cell differentiation, altered; cell adhesion, altered; signaling pathway regulation | protein binding: CD3G (disrupted); CRK (induced); VAV1 (induced) | PMID 11514605; 15100278; 16339550; 26237552; 30992398
- Y319 phosphorylation: TSVYESPySDPEELK | function: activity, induced; molecular association, regulation; protein conformation; enzymatic activity, induced; phosphorylation | process: transcription, induced; signaling pathway regulation; transcription, altered | protein binding: PLCG1 (induced); CD3G (disrupted); Lck (induced) | note: induces LAT phosphorylation, induces Erk and calcium signaling; induces TCR signaling; regulates TCR signaling | PMID 10037717; 10202147; 10318843; 11046020; 12648457; 26237552; 30992398; 33482200; 33531381; 34161759; 35259248
- Y474 phosphorylation: VLLVNRHyAKISDFG | domain PK_Tyr_Ser-Thr | function: activity, induced; molecular association, regulation | protein binding: SHC1 (induced) | PMID 9685404
- Y492 phosphorylation: ALGADDSyYTARSAG | domain PK_Tyr_Ser-Thr | function: enzymatic activity, inhibited | process: transcription, altered | note: inhibits Ca(2+) mobilization | PMID 8756661
- Y493 phosphorylation: LGADDSYyTARSAGK | domain PK_Tyr_Ser-Thr | function: activity, induced; phosphorylation; enzymatic activity, induced | process: cell differentiation, induced; cell adhesion, altered; transcription, altered; signaling pathway regulation | note: increases Ca(2+) mobilization and Ras activation | PMID 11514606; 11976341; 15100278; 30992398; 33482200; 7642520; 7781602; 8756661
- S520 phosphorylation: FRKFSSRsDVWSYGV | domain PK_Tyr_Ser-Thr | function: intracellular localization; phosphorylation | process: transcription, altered | note: increases autophosphorylation | PMID 14560012
- K544 ubiquitylation: QKPYKKMkGPEVMAF | domain PK_Tyr_Ser-Thr | function: molecular association, regulation; enzymatic activity, inhibited; phosphorylation | process: cell differentiation, inhibited; transcription, inhibited; signaling pathway regulation | protein binding: STS-1 (induced); STS2 (induced) | note: regulates TCR signaling, inhibits phosphorylation of itself and downstream targets | PMID 26903241
- Y597 phosphorylation: EQRMRACyYSLASKV | function: enzymatic activity, altered | process: transcription, altered | PMID 9624129
- Y598 phosphorylation: QRMRACYySLASKVE | function: enzymatic activity, altered | process: transcription, altered | PMID 9624129
